# TLR4, toll-like receptor 4 (Macaca mulatta)

Lipid-related gene in the LIPID MAPS Proteome Database (LMP014967). Gene ID 574360. UniProt B3Y632.

Synonyms: hToll;
Alternate names: toll-like receptor 4;
Map Location: chromosome:15
Similarity: Belongs to the Toll-like receptor family.
Similarity: Contains TIR domain.
KEGG pathways: Amoebiasis; Chagas disease (American trypanosomiasis); Hepatitis B; HIF-1 signaling pathway; Inflammatory bowel disease (IBD); Influenza A; Legionellosis; Leishmaniasis; Malaria; Measles; NF-kappa B signaling pathway; Pertussis; Phagosome; PI3K-Akt signaling pathway; Proteoglycans in cancer; Rheumatoid arthritis; Salmonella infection; Toll-like receptor signaling pathway; Toxoplasmosis; Tuberculosis
GO function: lipopolysaccharide receptor activity (IEA); transmembrane signaling receptor activity (IEA)
GO process: defense response to Gram-negative bacterium (IEA); inflammatory response (IEA); innate immune response (IEA); macrophage activation (IEA); MyD88-dependent toll-like receptor signaling pathway (IEA); regulation of cytokine secretion (IEA); toll-like receptor 4 signaling pathway (IEA)
GO component: lipopolysaccharide receptor complex (IEA)
Domains: Cysteine-rich flanking region, C-terminal; Leucine rich repeat 4; Leucine-rich repeat; Leucine-rich repeat, typical subtype; Toll-like receptor; Toll-like receptor 4; Toll/interleukin-1 receptor homology (TIR) domain